Faropenem
KEGG drug group DG00594

[Class]
* Antibacterial
* DG01710  beta-Lactam antibiotic
* DG01713  Penicillin skeleton group
* DG01486  Penem

[Members]
* D01839  Faropenem sodium hydrate (JP19)  <JP>
* D08919  Faropenem medoxomil (USAN)

[Comment]
* ATC code: J01DI03
